Left side:
- (2E,6E)-farnesyl diphosphate [2-trans,6-trans-farnesyl diphosphate(3−)]: CHEBI:175763; formula C15H25O7P2, charge -3; SMILES CC(C)=CCC/C(C)=C/CC/C(C)=C/COP(=O)([O-])OP(=O)([O-])[O-]
Right side:
- beta-gurjunene [β-gurjunene]: CHEBI:80940; formula C15H24, charge 0; SMILES C=C1CC[C@H]2[C@@H]1[C@H]1[C@@H](CC[C@H]2C)C1(C)C
- diphosphate [diphosphate(3−)]: CHEBI:33019; formula HO7P2, charge -3; SMILES O=P([O-])([O-])OP(=O)([O-])O
Reaction SMILES (left to right): CC(C)=CCC/C(C)=C/CC/C(C)=C/COP(=O)([O-])OP(=O)([O-])[O-]>>[H][C@@]12C(=C)CC[C@]1([H])[C@H](C)CC[C@@]1([H])C(C)(C)[C@@]21[H].O=P([O-])([O-])OP(=O)([O-])O
Status: approved, chemically balanced.

Enzymes curated in Swiss-Prot (1 proteins, 1 organisms):
- Galerina marginata (strain CBS 339.88): GALMADRAFT_104215, Sesquiterpene synthase GALMADRAFT_104215 (A0A067SEC9; physiological direction left-to-right; experimental; PMID:32233445)

Literature: PMID:32233445

These participants make up RHEA:83287: (2E,6E)-farnesyl diphosphate = beta-gurjunene + diphosphate
Cross-references: MetaCyc RXN-8560
